mequitazine
organism not stated, Comparative Toxicogenomics Database, MeSH C006069

Interactions in context:
- mequitazine binds to and results in decreased activity of HRH1 protein (PMID 12244568, 7650688)
